EC 1.1.2.B2: quinoprotein methanol dehydrogenase (cytochrome c551i) (BRENDA)
Reaction: methanol + 2 ferricytochrome c551i = formaldehyde + 2 ferrocytochrome c551i + 2 H+
Class: Oxidoreductases > Acting on the CH-OH group of donors > With a cytochrome as acceptor
Synonyms: MEDH, MEDH-PD, methanol dehydrogenase, quinoprotein methanol dehydrogenase

Protein:
- strain ATCC 13543; Paracoccus denitrificans [Davidson 1992]
- moxF (P12293) (P12293 (large subunit, alpha) and P12293 (small subunit, beta)); Paracoccus denitrificans [Harris 1993, Xia 2003]

Natural substrates and products:
- methanol + ferricytochrome c551i -> formaldehyde + ferrocytochrome c551i; Paracoccus denitrificans [Harris 1993]
- methanol + ferricytochrome c551i -> formaldehyde + ferrocytochrome c551i (the primary electron acceptor of MEDH-PD is cytochrome c-551i); Paracoccus denitrificans [Xia 2003]

Substrates and products:
- interaction of the enzyme with cytochrome c551i, and electron transfer from reduced pyrroloquinoline quinone to the cytochrome, interface structure, modelling, overview; Paracoccus denitrificans [Xia 2003]
- butanol + N,N,N',N'-tetramethyl-4-phenylenediamine -> butyraldehyde + reduced N,N,N',N'-tetramethyl-4-phenylenediamine; Paracoccus denitrificans [Harris 1993]
- ethanol + N,N,N',N'-tetramethyl-4-phenylenediamine -> acetaldehyde + reduced N,N,N',N'-tetramethyl-4-phenylenediamine; Paracoccus denitrificans [Harris 1993]
- methanol + 2,6-dichlorophenolindophenol -> formaldehyde + reduced 2,6-dichlorophenolindophenol; Paracoccus denitrificans [Harris 1993]
- methanol + N,N,N',N'-tetramethyl-4-phenylenediamine -> formaldehyde + reduced N,N,N',N'-tetramethyl-4-phenylenediamine; Paracoccus denitrificans [Harris 1993]
- methanol + nitroblue tetrazolium -> formaldehyde + reduced nitroblue tetrazolium; Paracoccus denitrificans [Davidson 1992]
- methanol + phenazine ethosulfate -> formaldehyde + reduced phenazine ethosulfate (phenazine ethosulfate is a two-electron acceptor); Paracoccus denitrificans [Harris 1993]
- propanol + N,N,N',N'-tetramethyl-4-phenylenediamine -> propionaldehyde + reduced N,N,N',N'-tetramethyl-4-phenylenediamine; Paracoccus denitrificans [Harris 1993]

Cofactors:
- pyrroloquinoline quinone; Paracoccus denitrificans [Harris 1993, Xia 2003]
- pyrroloquinoline quinone (non-covalently bound); Paracoccus denitrificans [Davidson 1992]

Metals and ions:
- Ca2+; Paracoccus denitrificans [Xia 2003]
- Ca2+ (increases enzyme thermal stability, Ca2+ has a structural role); Paracoccus denitrificans [Davidson 1992]

Activators (+):
- cyanide (suppresses the peculiar endogenous reaction of methanol dehydrogenase, and is also both an activator of substrate-dependent activity and a competitive inhibitor with respect to methanol, the two activities correspond to two distinct binding sites for cyanide, overview); Paracoccus denitrificans [Harris 1993]
- NH4+ (obligatory activator); Paracoccus denitrificans [Harris 1993]

Inhibitors (-):
- cyanide (suppresses the peculiar endogenous reaction of methanol dehydrogenase, and is also both an activator of substrate-dependent activity and a competitive inhibitor with respect to methanol, the two activities correspond to two distinct binding sites for cyanide, overview); Paracoccus denitrificans [Harris 1993]
- EDTA (decreases enzyme thermal stability); Paracoccus denitrificans [Davidson 1992]
- KCN; Paracoccus denitrificans [Davidson 1992]
- N,N,N',N'-tetramethyl-4-phenylenediamine (i.e. Wurster's blue); Paracoccus denitrificans [Harris 1993]
- phenazine ethosulfate (the articficial cofactor exhibits strong substrate inhibition); Paracoccus denitrificans [Harris 1993]

Ki:
- 0.59 mM for phenazine ethosulfate (pH 9.0, 30°C); Paracoccus denitrificans [Harris 1993]
- 9.37 mM for N,N,N',N'-tetramethyl-4-phenylenediamine (pH 9.0 30°C); Paracoccus denitrificans [Harris 1993]

KM:
- 0.56 mM for methanol (pH 9.0, 30°C, assayed with N,N,N',N'-tetramethyl-4-phenylenediamine); Paracoccus denitrificans [Harris 1993]
- 10.7 mM for Propanol (pH 9.0, 30°C, assayed with N,N,N',N'-tetramethyl-4-phenylenediamine); Paracoccus denitrificans [Harris 1993]
- 11.8 mM for phenazine ethosulfate (pH 9.0, 30°C); Paracoccus denitrificans [Harris 1993]
- 3.22 mM for N,N,N',N'-tetramethyl-4-phenylenediamine (pH 9.0 30°C); Paracoccus denitrificans [Harris 1993]
- 3.39 mM for ethanol (pH 9.0, 30°C, assayed with N,N,N',N'-tetramethyl-4-phenylenediamine); Paracoccus denitrificans [Harris 1993]
- 91.4 mM for butanol (pH 9.0, 30°C, assayed with N,N,N',N'-tetramethyl-4-phenylenediamine); Paracoccus denitrificans [Harris 1993]

Specific activity:
- 3.4 µmol/min/mg (purified enzyme); Paracoccus denitrificans [Davidson 1992]
- 7.6 µmol/min/mg; Paracoccus denitrificans [Harris 1993]

Localisation:
- periplasm; Paracoccus denitrificans [Davidson 1992]

Source tissue:
- culture condition:methanol-grown cell; Paracoccus denitrificans [Davidson 1992]

Subunits:
- x * 67000 + x * 12000, SDS-PAGE; Paracoccus denitrificans [Davidson 1992]

Molecular weight:
- 12000 Da (x * 67000 + x * 12000, SDS-PAGE); Paracoccus denitrificans [Davidson 1992]
- 67000 Da (x * 67000 + x * 12000, SDS-PAGE); Paracoccus denitrificans [Davidson 1992]

pH optimum:
- 9 (and above); Paracoccus denitrificans [Davidson 1992]
- 9 (assay at); Paracoccus denitrificans [Harris 1993]

pH range:
- 4.5-11.5; Paracoccus denitrificans [Davidson 1992]

Temperature optimum:
- 30 °C (assay at); Paracoccus denitrificans [Harris 1993, Davidson 1992]

pH stability:
- 4.5-9 (30°C, 20 h, stable below pH 9, rapid loss of activity above pH 9); Paracoccus denitrificans [Davidson 1992]

Thermal stability:
- 10-60 °C (10 min, the purified enzyme is quite stable within this range, significant loss of activity occurs at higher temperatures, Ca2+ enhances the thermal stability, while EDTA reduces it); Paracoccus denitrificans [Davidson 1992]

Crystal structure:
- purified enzyme, hanging drop vapor diffusion and macro-seeding, mixing of protein solution containing 5 mg/ml protein, 0.1 M Tris-HCl, pH 8.3, 0.2 M Li2SO4, 30% PEG 3350, with precipitant solution containing 0.1 M Tris-HCl, pH 8.5, 30% PEG 4000, 0.2 M Li2SO4, several days, X-ray diffraction structure determination and analysis at 2.5 A resolution, modelling; Paracoccus denitrificans [Xia 2003]

Purification:
- native enzyme 6.8fold from periplasm to homogeneity by ultrafiltration, dialysis, anion exchange chromatography, and gel filtration; Paracoccus denitrificans [Davidson 1992]

Names used:
- MEDH; Paracoccus denitrificans [Xia 2003]
- MEDH-PD; Paracoccus denitrificans [Xia 2003]
- methanol dehydrogenase; Paracoccus denitrificans [Davidson 1992, Xia 2003]
- quinoprotein methanol dehydrogenase; Paracoccus denitrificans [Harris 1993]

References:
[Harris 1993] Harris, T.K.; Davidson, V.L. A new kinetic model for the steady-state reactions of the quinoprotein methanol dehydrogenase from Paracoccus denitrificans (1993), Biochemistry, 32, 4362-4368.
[Davidson 1992] Davidson, V.L.; Wu, J.; Miller, B.; Jones, L.H. Factors affecting the stability of methanol dehydrogenase from Paracoccus denitrificans (1992), FEMS Microbiol. Lett., 94, 53-58.
[Xia 2003] Xia, Z.X.; Dai, W.W.; He, Y.N.; White, S.A.; Mathews, F.S.; Davidson, V.L. X-ray structure of methanol dehydrogenase from Paracoccus denitrificans and molecular modeling of its interactions with cytochrome c-551i (2003), J. Biol. Inorg. Chem., 8, 843-854.